# Niemann-Pick disease type A/B
KEGG disease H00137
Category: Inherited metabolic disorder, Lysosomal disease

Niemann-Pick disease (NPD) is an autosomal recessive lysosomal storage disorder caused by deficient acid sphingomyelinase (ASM) activity, resulting in accumulation of sphingomyelin and cholesterol in many organs. ASM plays an important role in normal membrane turnover and is one of the key enzymes responsible for the production of ceramide. Type A NPD is the infantile form characterized by a rapidly progressive neurodegenerative course that leads to early death. Type B NPD is the later-onset form in which patients exhibit little or no neurological symptoms, but may have severe and progressive visceral organ abnormalities, including hepatosplenomegaly and cardiovascular disease. The different clinical presentations of Types A and B NPD are likely due to small differences in the amount of residual, functional ASM activity.

## Genes
- SMPD1 (sphingomyelin phosphodiesterase 1)

## Pathways
- Sphingolipid metabolism (hsa00600)
- Lysosome (hsa04142)

## Networks
- Sphingolipid degradation (nt06014)

## Drugs
- Olipudase alfa

## Parent group
- Defects in the degradation of sphingomyelin
- Sphingolipidosis
- Lysosomal storage disease

## Subgroups
- Niemann-Pick disease, type A
- Niemann-Pick disease, type B
- Acid sphingomyelinase deficiency

## Classification
- Human diseases in ICD-11 classification > 05 Endocrine, nutritional or metabolic diseases > Metabolic disorders > Inborn errors of metabolism > 5C56  Lysosomal diseases
- Pathway-based classification of diseases > Lipid/glycolipid metabolism > nt06014  Sphingolipid degradation

## Comment
- Descriptions of type E and type F have been published, but they are not well characterized, and are currently classified under type B.

## Cross-references
- ICD-11: 5C56.0Y
- MeSH: D052536 D052537
- OMIM: 257200 607616

## References
- Smith EL and Schuchman EH. The unexpected role of acid sphingomyelinase in cell death and the pathophysiology of common diseases. FASEB J 22:3419-31 (2008) doi:10.1096/fj.08-108043
- Heese BA. Current strategies in the management of lysosomal storage diseases. Semin Pediatr Neurol 15:119-26 (2008) doi:10.1016/j.spen.2008.05.005
- Schuchman EH. The pathogenesis and treatment of acid sphingomyelinase-deficient Niemann-Pick disease. J Inherit Metab Dis 30:654-63 (2007) doi:10.1007/s10545-007-0632-9
- Ridgway ND. Interactions between metabolism and intracellular distribution of cholesterol and sphingomyelin. Biochim Biophys Acta 1484:129-41 (2000) doi:10.1016/S1388-1981(00)00006-8
- Schuchman EH. Acid sphingomyelinase, cell membranes and human disease: lessons from Niemann-Pick disease. FEBS Lett 584:1895-900 (2010) doi:10.1016/j.febslet.2009.11.083
